Organism: Arabidopsis thaliana
Source: PlantGSEA

Genes (44):
PR5, AT3G47480, AT4G10500, PNP-A, AT5G52740, CYP71A13, MSRB7, AAT1, CRK7, AGP5, AT3G22600, LUP5, AT3G60540, MSRB9, SAL2, CHI, AT5G55450, CRK23, NUDT5, AT5G60800, ARCK1, CRK37, BIP3, PCR2, AT4G16660,
TIN1, AMY1, PTR3, DMR6, AT1G61780, UGT87A2, MDHAR, RLP41, CRK6, AT4G29520, BGL2, AT1G51890, PR1, RLP23, PDIL1-2, AIG1, COBL5, ARD3, AT4G00700

Reduced basal expression in InsP 5-ptase plants compared to wild type and C2 (Table S1 PubmedID:18849493)

Gene set: PERERA_INSP-5-PTASE/WT_C2_DN
The phosphoinositide pathway and inositol-1,4,5-trisphosphate (InsP3) are implicated in plant responses to stress. To determine the downstream consequences of altered InsP3-mediated signaling, we generated transgenic Arabidopsis thaliana plants expressing the mammalian type I inositol polyphosphate 5-phosphatase (InsP 5-ptase), which specifically hydrolyzes soluble inositol phosphates and terminates the signal. Rapid transient Ca2+ responses to a cold or salt stimulus were reduced by ;30% in these transgenic plants. Drought stress studies revealed, surprisingly, that the InsP 5-ptase plants lost less water and exhibited increased drought tolerance. The onset of the drought stress was delayed in the transgenic plants, and abscisic acid (ABA) levels increased less than in the wild-type plants. Stomatal bioassays showed that transgenic guard cells were less responsive to the inhibition of opening by ABA but showed an increased sensitivity to ABA-induced closure. Transcript profiling revealed that the drought-inducible ABA-independent transcription factor DREB2A and a subset of DREB2A-regulated genes were basally upregulated in the InsP 5-ptase plants, suggesting that InsP3 is a negative regulator of these DREB2A-regulated genes. These results indicate that the drought tolerance of the InsP 5-ptase plants is mediated in part via a DREB2A-dependent pathway and that constitutive dampening of the InsP3 signal reveals unanticipated interconnections between signaling pathways.
Authors: Liming Lai and Xijin Ge
Collection: Literature
